# TFIIF complex (transcription factor IIF)

Organism: Homo sapiens
Source: CORUM
Purification: cosedimentation
Reference: PMID 9836642

TFIIF facilitates activator-dependent transcription initiation on chromatin templates.

Subunits (2):
- GTF2F1 (general transcription factor IIF subunit 1): General transcription factor IIF subunit 1
- GTF2F2 (general transcription factor IIF subunit 2): General transcription factor IIF subunit 2

Functions: magnesium ion binding; ATP binding; nucleus; DNA-templated transcription initiation
